YhgD regulon
Paenibacillus sp. JDR-2, RegPrecise 3

Regulator family: TetR
Regulator locus tag: Pjdr2_1195
Regulog: YhgD - Bacillales
Regulator type: Transcription factor
Size: 2 genes in 2 operons
Method: comparative genomics reconstruction; positions are relative to the first gene's start codon

Regulated operons:
- yhgD. Site: TGACCGAAATTGATTTTTAGTCA at -66 (score 4.7). Genes: yhgD (Pjdr2_1195): Transcriptional regulator, TetR family.
- yhgE. Site: TGACCGAAATACGAATTTAGTCA at -58 (score 5.3). Genes: yhgE (Pjdr2_1196): Predicted membrane protein.
